Dioxin degradation in Clostridium luticellarii
Subsystem of Scott2024 - Genome-scale metabolic model of Clostridium luticellarii (BioModels MODEL2411260001), a genome-scale metabolic model of Clostridium luticellarii. It holds 1 reaction and 1 gene.
The model assigns no subsystems; reactions are grouped by the KEGG pathway of their KEGG reaction, so a group may be only a fragment of its pathway.

reaction | equation | compartment | EC | gene rule | PMID
ACALD: Acetaldehyde dehydrogenase (acetylating) | Acetyl-CoA + H+ + NADH → Acetaldehyde + CoA + NAD+ | cytosol | 1.2.1.10 | PRR85740.1 | -